Reaction: Pyruvate + H2O + Acetyl-CoA <-> Coenzyme A + D-Citramalate (SABIO-RK)
Pathways: 2-Oxocarboxylic acid metabolism; Biosynthesis of amino acids; C5-branched dibasic acid metabolism; Metabolic pathways; Valine, leucine and isoleucine biosynthesis
KEGG Reaction: R07399
MetaNetX Reaction: MNXR149907
Rhea Reaction: 19048
MetaCyc Reaction: RXN-7743

Mycobacterium tuberculosis: 2-isopropylmalate synthase (EC 2.3.3.13), leuA (P9WQB3). Source: Kinetic and chemical mechanism of alpha-isopropylmalate synthase from Mycobacterium tuberculosis (PMID 16846242).
  Pyruvate + H2O + Acetyl-CoA => D-Citramalate + Coenzyme A; rate law Michaelis-Menten; recombinant; pH 7.4, 25 °C; kcat/Km(Pyruvate) 1600 ± 100 M^-1 s^-1, concentration(unknown compound) 2e-08 M, kcat 6.1 ± 0.5 s^-1, Km(Pyruvate) 0.0095 ± 0.00168 M, concentration(Acetyl-CoA) 0.001 M
  Pyruvate + Acetyl-CoA + H2O => D-Citramalate + Coenzyme A; rate law Michaelis-Menten; recombinant; pH 7.4, 25 °C; Km(Acetyl-CoA) 7.4e-05 ± 1.3e-05 M, kcat 4.5 ± 0.3 s^-1, kcat/Km(Acetyl-CoA) 6.1e+04 ± 1.2e+04 M^-1 s^-1, concentration(Pyruvate) 0.1 M, concentration(unknown compound) 2e-08 M
  Acetyl-CoA + H2O + Pyruvate => Coenzyme A + D-Citramalate; rate law Substrate inhibition; recombinant; pH 7.4, 25 °C; Ki(Acetyl-CoA) 0.004 ± 0.0013 M, concentration(Pyruvate) 0.1 M, Km(Acetyl-CoA) 7.4e-05 ± 1.3e-05 M, concentration(unknown compound) 2e-08 M, kcat/Km(Acetyl-CoA) 6.1e+04 ± 1.2e+04 M^-1 s^-1, kcat 4.5 ± 0.3 s^-1